Relations of Homo sapiens FBH1 in Comparative Toxicogenomics Database, through Pathway Commons
Pathway Commons computed the links between genes from records about chemicals. Many just mean that two genes share a chemical or a treatment in the cited papers.

FBH1 is affected by (-)-epigallocatechin 3-gallate [PMID 22079256]; Arsenic [PMID 25304211]; CGP 52608 [PMID 28238834]; Lactic Acid [PMID 30851411]; Resveratrol [PMID 23557933]; Zinc deficiency [PMID 22171008]; all-trans-retinoic acid [PMID 33167477]; bisphenol A [PMID 22574217]; caffeine [PMID 35688186]; cisplatin [PMID 27392435]; copper(II) sulfate [PMID 19549813]; coumarin [PMID 35688186]; crocidolite asbestos [PMID 29523930]; doxorubicin [PMID 29803840]; paracetamol [PMID 22230336]; pinostrobin [PMID 37777166]; potassium chromate [PMID 22079256]; valproic acid [PMID 29154799].
FBH1 is in a complex with RORA.